Pathway: 1,4-dihydroxy-2-naphthoate biosynthesis
Organism: Syntrophus aciditrophicus (strain SB)

Class: Quinol/quinone metabolism

Sub-pathway: 1,4-dihydroxy-2-naphthoate from chorismate
Step 2 of 7: 2-succinyl-5-enolpyruvyl-6-hydroxy-3-cyclohexene-1-carboxylate synthase, gene menD (SYNAS_28780), UniProt Q2LXE3, EC 2.2.1.9
  isochorismate + 2-oxoglutarate + H(+) = 5-enolpyruvoyl-6-hydroxy-2-succinyl-cyclohex-3-ene-1-carboxylate + CO2 [RHEA:25593]
  Cofactors: Mg(2+), Mn(2+), thiamine diphosphate
  Function: Catalyzes the thiamine diphosphate-dependent decarboxylation of 2-oxoglutarate and the subsequent addition of the resulting succinic semialdehyde-thiamine pyrophosphate anion to isochorismate to yield 2-succinyl-5-enolpyruvyl-6-hydroxy-3-cyclohexene-1-carboxylate (SEPHCHC).
  Evidence for the pathway: by sequence model
